# 2-Methylcholine
KEGG compound C02224

Properties
  Formula: C6H16NO
  Exact mass: 118.1232
  Mol weight: 118.20

Reactions
  Carnitine <=> 2-Methylcholine + CO2 (R02398, EC 4.1.1.42)

Cross-references
  PubChem: 5289
  NIKKAJI: J253.913F
